MNXR148721: 5-carboxymethyl-2-hydroxymuconic-semialdehyde:NADP+ oxidoreductase

Reaction: 2-Hydroxy-5-carboxymethylmuconate semialdehyde (MNXM1364427) + NADP(+) (MNXM5) + H2O (WATER) = H(+) (MNXM1) + (2Z,4E)-5-hydroxypenta-2,4-diene-1,2,5-tricarboxylic acid (MNXM727083) + NADPH (MNXM738702)
Mass and charge balanced.
EC numbers: 1.1.1.312 (2-hydroxy-4-carboxymuconate semialdehyde hemiacetal dehydrogenase)

The same reaction in each source database:
- KEGG R04419 (5-carboxymethyl-2-hydroxymuconic-semialdehyde:NADP+ oxidoreductase): 2-Hydroxy-5-carboxymethylmuconate semialdehyde + NADP+ + H2O <=> 5-Carboxymethyl-2-hydroxymuconate + NADPH + H+
